Organism: Hyphomonas neptunium (strain ATCC 15444)

Sub-pathway: L-histidine from 5-phospho-alpha-D-ribose 1-diphosphate
Step 3 of 9: Phosphoribosyl-AMP cyclohydrolase, gene hisI (HNE_3376), UniProt Q0BWU4, EC 3.5.4.19
  1-(5-phospho-beta-D-ribosyl)-5'-AMP + H2O = 1-(5-phospho-beta-D-ribosyl)-5-[(5-phospho-beta-D-ribosylamino)methylideneamino]imidazole-4-carboxamide [RHEA:20049]
  Cofactors: Mg(2+), Zn(2+)
  Location: Cytoplasm
  Function: Catalyzes the hydrolysis of the adenine ring of phosphoribosyl-AMP.
  Evidence for the pathway: by sequence model
Step 4 of 9: 1-(5-phosphoribosyl)-5-[(5-phosphoribosylamino)methylideneamino] imidazole-4-carboxamide isomerase, gene hisA (HNE_0070), UniProt Q0C639, EC 5.3.1.16
  1-(5-phospho-beta-D-ribosyl)-5-[(5-phospho-beta-D-ribosylamino)methylideneamino]imidazole-4-carboxamide = 5-[(5-phospho-1-deoxy-D-ribulos-1-ylimino)methylamino]-1-(5-phospho-beta-D-ribosyl)imidazole-4-carboxamide [RHEA:15469]
  Location: Cytoplasm
  Evidence for the pathway: by sequence model
Step 5 of 9: Imidazole glycerol phosphate synthase subunit HisF, gene hisF (HNE_0066), UniProt Q0C643, EC 4.3.2.10
  5-[(5-phospho-1-deoxy-D-ribulos-1-ylimino)methylamino]-1-(5-phospho-beta-D-ribosyl)imidazole-4-carboxamide + L-glutamine = D-erythro-1-(imidazol-4-yl)glycerol 3-phosphate + 5-amino-1-(5-phospho-beta-D-ribosyl)imidazole-4-carboxamide + L-glutamate + H(+) [RHEA:24793]
  Location: Cytoplasm
  Function: IGPS catalyzes the conversion of PRFAR and glutamine to IGP, AICAR and glutamate. The HisF subunit catalyzes the cyclization activity that produces IGP and AICAR from PRFAR using the ammonia provided by the HisH subunit.
  Evidence for the pathway: by sequence model
Step 6 of 9: Imidazoleglycerol-phosphate dehydratase, gene hisB (HNE_0073), UniProt Q0C636, EC 4.2.1.19
  D-erythro-1-(imidazol-4-yl)glycerol 3-phosphate = 3-(imidazol-4-yl)-2-oxopropyl phosphate + H2O [RHEA:11040]
  Location: Cytoplasm
  Evidence for the pathway: by sequence model
Step 7 of 9: Histidinol-phosphate aminotransferase, gene hisC (HNE_1125), UniProt Q0C348, EC 2.6.1.9
  L-histidinol phosphate + 2-oxoglutarate = 3-(imidazol-4-yl)-2-oxopropyl phosphate + L-glutamate [RHEA:23744]
  Cofactors: pyridoxal 5'-phosphate
  Evidence for the pathway: by sequence model

Pathway: L-histidine biosynthesis (amino-acid biosynthesis) in Hyphomonas neptunium (strain ATCC 15444).
